Hierarchy: Transporters (part 4 of 4)
KEGG BRITE hierarchy ko02000

## Other transporters
  K07279 yfaL; autotransporter family porin
  K12681 prn; pertactin
  K12682 tcfA; tracheal colonization factor
  K12683 brkA; serum resistance protein
  K01347 iga; IgA-specific serine endopeptidase [EC:3.4.21.72]
  K12684 esp, sigA, sepA; serine protease autotransporter [EC:3.4.21.-]
  K12685 ssp; subtilase-type serine protease [EC:3.4.21.-]
  K12516 bigA; putative surface-exposed virulence protein
  K11028 vacA; vacuolating cytotoxin
  K12686 apeE, estA, lip-1; outer membrane lipase/esterase
  K12687 flu; antigen 43
  K12688 sphB1, nalP, ausP; autotransporter serine protease [EC:3.4.21.-]
  K12689 capA; campylobacter adhesion protein
  K19231 bmaC; fibronectin-binding autotransporter adhesin
  K16081 algE; alginate production protein
  K19611 fepA, pfeA, iroN, pirA; ferric enterobactin receptor
  K16090 fiu; catecholate siderophore receptor
  K16091 fecA; Fe(3+) dicitrate transport protein
  K16092 btuB; vitamin B12 transporter
  K21573 susC; TonB-dependent starch-binding outer membrane protein SusC
  K12545 hasA; heme acquisition protein HasA
  K16152 hasR; heme acquisition protein HasR
  K15721 fyuA; pesticin/yersiniabactin receptor
  K16088 TC.FEV.OM1, fhuE, fpvA, fptA; outer-membrane receptor for ferric coprogen and ferric-rhodotorulic acid
  K16089 TC.FEV.OM2, cirA, cfrA, hmuR; outer membrane receptor for ferrienterochelin and colicins
  K16087 TC.FEV.OM3, tbpA, hemR, lbpA, hpuB, bhuR, hugA, hmbR; hemoglobin/transferrin/lactoferrin receptor protein
  K02014 TC.FEV.OM; iron complex outermembrane recepter protein
  K12538 hasF, prtF; outer membrane protein, type I secretion system
  K15725 czcC, cusC, cnrC; outer membrane protein, heavy metal efflux system
  K07796 cusC, silC; outer membrane protein, copper/silver efflux system
  K12340 tolC, bepC, cyaE, raxC, sapF, rsaF, hasF; outer membrane protein
  K12543 lapE; outer membrane protein, adhesin transport system
  K18903 oprC, opcM; outer membrane protein, multidrug efflux system
  K08721 oprJ; outer membrane protein, multidrug efflux system
  K18300 oprN; outer membrane protein, multidrug efflux system
  K18308 opmD; outer membrane protein, multidrug efflux system
  K19593 opmE; outer membrane protein, multidrug efflux system
  K18139 oprM, emhC, ttgC, cusC, adeK, smeF, mtrE, cmeC, gesC; outer membrane protein, multidrug efflux system
  K18904 nodT, ameC; outer membrane protein, multidrug efflux system
  K18323 smeC; outer membrane protein, multidrug efflux system
  K18147 adeC; outer membrane protein, multidrug efflux system
  K15550 mdtP; outer membrane protein, multidrug efflux system
  K16552 exoF; polysaccharide biosynthesis/export protein ExoF
  K20987 pslD; polysaccharide biosynthesis/export protein PslD
  K20988 vpsN; polysaccharide biosynthesis/export protein VpsN
  K01991 wza, gfcE; polysaccharide biosynthesis/export protein
  K22924 vexA, tviF; Vi polysaccharide export protein VexA
  K07267 oprB; porin
  K14053 ompG; outer membrane protein G
  K18093 oprD; imipenem/basic amino acid-specific outer membrane pore [EC:3.4.21.-]
  K16140 uidC, gusC; putative glucuronide porin
  K16517 galP; porin-like protein GalP
  K21758 benP; benzoate transport porin
  K07277 SAM50, TOB55, bamA; outer membrane protein insertion porin family
  K17713 bamB; outer membrane protein assembly factor BamB
  K07287 bamC; outer membrane protein assembly factor BamC
  K05807 bamD; outer membrane protein assembly factor BamD
  K06186 bamE, smpA; outer membrane protein assembly factor BamE
  K07278 tamA; translocation and assembly module TamA
  K09800 tamB; translocation and assembly module TamB
  K17714 SAM37, TOM37; sorting and assembly machinery component 37
  K17715 SAM35, TOM38; sorting and assembly machinery component 35
  K17774 MDM10; mitochondrial distribution and morphology protein 10
  K28711 MIM1; mitochondrial import protein 1
  K28712 MIM2; mitochondrial import protein 2
  K22110 kdgM, kdgN, nanC, ompL; oligogalacturonate-specific porin family protein
  K21449 ata, sadA, emaA; trimeric autotransporter adhesin
  K19232 btaE; hyaluronate-binding autotransporter adhesin
  K19233 btaF; ECM component-binding autotransporter adhesin
  K09774 lptA; lipopolysaccharide export system protein LptA
  K06861 lptB; lipopolysaccharide export system ATP-binding protein [EC:7.5.2.5]
  K11719 lptC; lipopolysaccharide export system protein LptC
  K04744 lptD, imp, ostA; LPS-assembly protein
  K03643 lptE, rlpB; LPS-assembly lipoprotein
  K20543 bcsC; cellulose synthase operon protein C
  K20920 vpsM; polysaccharide biosynthesis protein VpsM
  K07274 mipA, ompV; MipA family protein
  K29175 cia_b; colicin-I
  K29179 pyoS5; pyocin-S5
  K29181 pys2; pyocin-S2
  K29232 cry; pesticidal crystal protein
  K11032 hlyII; hemolysin II
  K11038 hlg, luk; leukocidin/hemolysin toxin family protein
  K29233 aerA; aerolysin
  K29234 at; alpha-toxin
  K29237 K29237; beta-pore-forming cytolysin
  K29255 AAT; amaranthin family protein
  K29256 AEP; aerolysin-like protein
  K29257 binA_B; binary larvicide
  K29258 YKT-K1; yeast killer toxin K1 family protein
  K00776 tox; NAD-diphthamide ADP-ribosyltransferase [EC:2.4.2.36]
  K22944 cyaA; bifunctional hemolysin/adenylate cyclase [EC:4.6.1.1]
  K11005 hlyA; hemolysin A
  K11031 slo, hly, ply, alo, alv, pfo; thiol-activated cytolysin
  K29264 ctx; channel-forming cytotoxin
  K29265 LIN-24; aerolysin-like pore-forming protein
  K10948 hlyA; hemolysin
  K23161 MAGAININ; magainin
  K29270 LEVI; xenopsin/levitide
  K29271 PGLa, PYLa; peptide glycine-leucine-amide
  K29272 CAE; caerulein
  K20696 CEC; cecropin family pdotein
  K29273 K29273; styelin
  K29274 K29274; clavanin
  K20482 nisA, spaS, epiA; lantibiotic bacteriocin
  K29090 NGP; neutrophilic granule protein
  K28659 GNLY, NKG5; granulysin
  K29045 CTN; countin
  K23475 yopB, popB, aopB; transloator
  K23476 yopD, popD, aopD; transloator
  K13285 sipB, ipaB, bipB; invasin B
  K13287 sipD, ipaD, bipD; invasin D
  K15344 sseB; secreted effector protein SseB
  K15345 sseC; secreted effector protein SseC
  K15346 sseD; secreted effector protein SseD
  K18977 HPX; hemopexin
  K26547 MPEG1; macrophage-expressed gene 1 protein
  K12377 TSL; torso-like protein
  K16835 CETP; cholesteryl ester transfer protein
  K08761 PLTP; phospholipid transfer protein
  K29049 NRF5; nose resistant to fluoxetine protein 5
  K20668 DEF; defensin
  K16626 ha-70; hemagglutinin components HA-22/23/53
  K11023 ptxA, artA, pltA; pertussis toxin subunit 1 [EC:2.4.2.-]
  K11024 ptxB; pertussis toxin subunit 2
  K11025 ptxC; pertussis toxin subunit 3
  K11026 ptxD; pertussis toxin subunit 4
  K11027 ptxE; pertussis toxin subunit 5
  K19297 subA; subtilase cytotoxin, subunit A
  K19298 subB, artB, pltB; subtilase cytotoxin, subunit B
  K04528 SNCA; alpha-synuclein
  K24201 SNCB; beta-synuclein
  K24202 SNCG; gamma-synuclein
  K27611 sboA; subtilosin-A
  K23125 DEFB1; beta-defensin 1
  K21100 DEFB4; beta-defensin 4
  K23126 DEFB103; beta-defensin 103
  K25606 DEFB; defensin, beta
  K28662 SPAG11, EP2, HE2; sperm-associated antigen 11
  K28663 GAL; gallinacin
  K18832 PENK; proenkephalin A
  K15840 PDYN, PENKB; proenkephalin B (prodynorphin)
  K20669 DPT; diptericin
  K22141 GSDMA; gasdermin-A
  K22142 GSDMB; gasdermin-B
  K22143 GSDMC; gasdermin-C
  K20917 GSDMD; gasdermin-D
  K22146 GSDME, DFNA5; gasdermin-E
  K06189 corC, tlyC; hemolysin (HlyC) family protein
  K05338 lrgA; holin-like protein
  K06518 cidA; holin-like protein
  K28942 PUN1; protein PUN1
  K28943 FAT3; fatty acid transporter 3
  K28944 ECM7; protein ECM7
  K28664 OCSTAMP; osteoclast stimulatory transmembrane protein
  K28665 DCSTAMP; dendritic cell-specific transmembrane protein
  K06266 CD47; CD47 antigen (Rh-related antigen, integrin-associated signal transducer)
  K22530 ATAD1, MSP1; outer mitochondrial transmembrane helix translocase
  K27260 pduA; bacterial microcompartment shell protein
  K04027 eutM; ethanolamine utilization protein EutM
Electrochemical potential-driven transporters [TC:2]
  K11104 melB; melibiose permease
  K16209 lacS, galP, rafP; lactose/raffinose/galactose permease
  K16139 uidB, gusB; glucuronide carrier protein
  K23894 MFSD2A; sodium-dependent lysophosphatidylcholine symporter 1
  K23895 MFSD2B; major facilitator superfamily domain-containing protein 2B
  K28769 MFSD13A, TMEM180, SLC68A1; transmembrane protein 180
  K16210 togT, rhiT; oligogalacturonide transporter
  K16211 malY, malT; maltose/moltooligosaccharide transporter
  K26437 MFSD12; major facilitator superfamily domain-containing protein 12
  K16248 gutA, gutP; probable glucitol transport protein GutA
  K11732 pheP; phenylalanine-specific permease
  K11733 lysP; lysine-specific permease
  K11734 aroP; aromatic amino acid transport protein AroP
  K11735 gabP; GABA permease
  K11736 proY; proline-specific permease ProY
  K11737 cycA; D-serine/D-alanine/glycine transporter
  K11738 ansP; L-asparagine permease
  K16234 hutT; histidine transporter
  K16235 mmuP; S-methylmethionine transporter
  K02205 rocE, rocC; arginine/ornithine permease
  K16236 hutM; histidine permease
  K16237 aroP; aromatic amino acid permease
  K14052 puuP; putrescine importer
  K03756 potE; putrescine:ornithine antiporter
  K03757 cadB; cadaverine:lysine antiporter
  K03758 arcD, lysl, lysP; arginine:ornithine antiporter / lysine permease
  K03759 adiC; arginine:agmatine antiporter
  K19564 CTR, HNM1; choline transport protein
  K28029 UGA4, BAT1; amino acid or GABA permease
  K19565 BIO5; 8-amino-7-oxononanoate transporter
  K28030 TPO5; polyamine permease
  K28079 THI9; thiamine transporter
  K16238 eat, eutP; ethanolamine permease
  K20265 gadC; glutamate:GABA antiporter
  K19540 frlA; fructoselysine transporter
  K06289 gerAB; spore germination protein AB
  K06292 gerBB; spore germination protein BB
  K06296 gerKB; spore germination protein KB
  K06311 yndE; spore germination protein
  K16261 YAT; yeast amino acid transporter
  K16262 PHS, POT1; polyamine:H+ symporter
  K16263 yjeH; amino acid efflux transporter
  K16264 czcD, zitB; cobalt-zinc-cadmium efflux system protein
  K13283 fieF; ferrous-iron efflux pump FieF
  K29060 PRA1, ASPF2; pH-regulated antigen
  K16267 zipB; zinc and cadmium transporter
  K07238 TC.ZIP, zupT, ZRT3, ZIP2; zinc transporter, ZIP family
  K15726 czcA, cusA, cnrA; heavy metal efflux system protein
  K07787 cusA, silA; copper/silver efflux system protein
  K11326 nrsA, czcA; cation efflux system protein involved in nickel and cobalt tolerance
  K18899 mdtF; multidrug efflux pump
  K18902 bpeF; multidrug efflux pump
  K18296 mexD; multidrug efflux pump
  K18299 mexF; multidrug efflux pump
  K18305 mexG; transmembrane protein
  K18307 mexI; multidrug efflux pump
  K18303 mexK; multidrug efflux pump
  K21133 mexN; multidrug efflux pump
  K18095 mexY, amrB; multidrug efflux pump
  K19594 gesB, mexQ; gold/copper resistance efflux pump
  K18138 acrB, mexB, adeJ, smeE, mtrD, cmeB; multidrug efflux pump
  K18324 acrD; multidrug efflux pump
  K18142 acrF; multidrug efflux pump
  K21134 triC; multidrug efflux pump
  K18989 vexF; multidrug efflux pump
  K18146 adeB; multidrug efflux pump
  K18322 smeB; multidrug efflux pump
  K19585 oqxB; multidrug efflux pump
  K07788 mdtB; multidrug efflux pump
  K07789 mdtC; multidrug efflux pump
  K20470 mmpL3; trehalose monomycolate/heme transporter
  K20466 mmpL11; heme transporter
  K13443 NPC2; Niemann-Pick C2 protein
  K03297 emrE, qac, mmr, smr; small multidrug resistance pump
  K18975 ebr, qacEdelta1; small multidrug resistance pump
  K11741 sugE; quaternary ammonium compound-resistance protein SugE
  K18924 ykkC; paired small multidrug resistance pump
  K18925 ykkD; paired small multidrug resistance pump
  K11814 ebrA; multidrug resistance protein EbrA
  K11815 ebrB; multidrug resistance protein EbrB
  K11742 mdtI; spermidine export protein MdtI
  K11743 mdtJ; spermidine export protein MdtJ
  K08978 TC.BAT1; bacterial/archaeal transporter family protein
  K15268 eamA; O-acetylserine/cysteine efflux transporter
  K15269 pecM; probable blue pigment (indigoidine) exporter
  K03298 TC.DME; drug/metabolite transporter, DME family
  K11939 rhtA; inner membrane transporter RhtA
  K15270 sam; S-adenosylmethionine uptake transporter
  K23674 besF; terminal-alkyne amino-acid exporter
  K05340 glcU; glucose uptake protein
  K06216 rbsU; putative ribose uptake protein
  K02856 rhaT; L-rhamnose-H+ transport protein
  K05786 rarD; chloramphenicol-sensitive protein RarD
  K28778 TMEM144, SLC35G7; transmembrane protein 144
  K26224 URGT; UDP-rhamnose/UDP-galactose transporter
  K26222 GALT1, GONST5; UDP-galactose transporter
  K15356 GONST1_2, VRG4; GDP-mannose transporter
  K26221 GONST3; GDP-nucleotide sugar transporter
  K26223 GFT1, GONST4; GDP-fucose transporter
  K09936 TC.BAT2; bacterial/archaeal transporter family-2 protein
  K12962 arnE; undecaprenyl phosphate-alpha-L-ara4N flippase subunit ArnE
  K09771 TC.SMR3; small multidrug resistance family-3 protein
  K28777 TMEM234; transmembrane protein 234
  K06157 idnT; Gnt-II system L-idonate transporter
  K16321 gntP; high-affinity gluconate transporter
  K06155 gntT; Gnt-I system high-affinity gluconate transporter
  K13629 dsdX; D-serine transporter
  K06156 gntU; Gnt-I system low-affinity gluconate transporter
  K07084 yuiF; putative amino acid transporter
  K03299 TC.GNTP; gluconate:H+ symporter, GntP family
  K17797 COX18; mitochondrial inner membrane protein COX18
  K02526 kdgT; 2-keto-3-deoxygluconate permease
  K07791 dcuA; anaerobic C4-dicarboxylate transporter DcuA
  K07792 dcuB; anaerobic C4-dicarboxylate transporter DcuB
  K00427 lldP, lctP; L-lactate permease
  K02550 glcA; glycolate permease
  K03303 lutP, lctP; lactate permease
  K05020 opuD, betL; glycine betaine transporter
  K02168 betT, betS; choline/glycine/proline betaine transport protein
  K05245 caiT; L-carnitine/gamma-butyrobetaine antiporter
  K03304 tehA; tellurite resistance protein
  K26672 SLAC1, SLAH; S-type anion channel
  K24917 AAP; amino acid permease
  K26385 LHT; lysine histidine transporter
  K26247 PROT; proline transporter
  K28768 TMEM104, SLC38A12; transmembrane protein 104
  K07300 chaA, CAX; Ca2+:H+ antiporter
  K07301 yrbG; cation:H+ antiporter
  K03452 MHX; magnesium/proton exchanger
  K16322 pit; low-affinity inorganic phosphate transporter
  K16331 ylnA, cysP; sulfate permease
  K14392 panF; sodium/pantothenate symporter
  K11928 putP; sodium/proline symporter
  K20989 DUR3; urea-proton symporter
  K14393 actP; cation/acetate symporter
  K11102 gltP, gltT; proton glutamate symport protein
  K11103 dctA; aerobic C4-dicarboxylate transport protein
  K07862 sstT; serine/threonine transporter
  K03312 gltS; glutamate:Na+ symporter, ESS family
  K28106 YMC; mitochondrial glycine transporter
  K28103 MME1; mitochondrial magnesium exporter 1
  K28104 MME1; mitochondrial magnesium exporter 1
  K29102 YHM2; citrate/oxoglutarate carrier protein
  K28107 MFL1; protein mitoferrinlike 1, chloroplastic
  K29145 CCC; cation-chloride cotransporter
  K24194 BOR; boron transporter
  K03313 nhaA; Na+:H+ antiporter, NhaA family
  K03314 nhaB; Na+:H+ antiporter, NhaB family
  K03315 nhaC; Na+:H+ antiporter, NhaC family
  K24446 arcD; arginine/ornithine antiporter
  K18218 tet35; tetracycline resistance efflux pump
  K24163 nhaK; monovalent cation/hydrogen antiporter
  K24160 NHA1, SOD2; sodium/hydrogen antiporter
  K11105 cvrA, nhaP2; potassium/hydrogen antiporter
  K03316 nhaP, nhaS1, nhaS2; Na+:H+ antiporter
  K11745 kefC; glutathione-regulated potassium-efflux system protein KefC
  K11746 kefF; glutathione-regulated potassium-efflux system ancillary protein KefF
  K11747 kefB; glutathione-regulated potassium-efflux system protein KefB
  K11748 kefG; glutathione-regulated potassium-efflux system ancillary protein KefG
  K03455 KEA1_2_3, kefB, kefC; K+:H+ antiporter
  K26735 KEA4_5_6, TMCO3, ybaL; K+:H+ antiporter
  K26730 napA, nhaS3, nhaS5, gerN; Na+:H+ antiporter
  K26731 CHX, KHA, nhaS4; K+:H+ antiporter
  K07228 khtT; K+:H+ antiporter subunit KhtT
  K26732 khtU; K+:H+ antiporter subunit KhtU
  K26733 khtS; K+:H+ antiporter modulator KhtS
  K03498 trkH, trkG, ktrB, ktrD; trk/ktr system potassium uptake protein
  K03499 trkA, ktrA, ktrC; trk/ktr system potassium uptake protein
  K24976 TRK, HKT; Trk/Ktr/HKT type cation transporter
  K10974 codB; cytosine permease
  K29031 FCY2, FCY21, FCY22, FCYB; purine-cytosine permease
  K29030 TPN1; vitamin B6 transporter
  K10975 allP; allantoin permease
  K23467 tgnP; trigonelline permease
  K02824 uraA, pyrP; uracil permease
  K09016 rutG; putative pyrimidine permease RutG
  K16169 pbuX; xanthine permease
  K16170 pucJ, pucK; uric acid permease
  K24206 uacT; uric acid transporter
  K23887 UAPA_C; uric acid-xanthine permease
  K16345 xanP; xanthine permease XanP
  K16346 xanQ; xanthine permease XanQ
  K06901 pbuG, azgA, ghxP, ghxQ, adeQ; adenine/guanine/hypoxanthine permease
  K11535 nupC; nucleoside transport protein
  K16323 yxjA, nupG; purine nucleoside transport protein
  K16324 psuT; putative pseudouridine transporter
  K16325 nupX; nucleoside permease
  K03834 tyrP; tyrosine-specific transport protein
  K03835 mtr; tryptophan-specific transport protein
  K03836 tnaB; low affinity tryptophan permease
  K03318 tutB; tyrosine permease
  K03837 sdaC; serine transporter
  K03838 tdcC; threonine transporter
  K26603 yhjV; inner membrane transport protein
  K26604 cyuP; cysteine uptake transport protein
  K28770 TMEM44; transmembrane protein 44
  K24200 OCA2; P protein
  K05782 benE; benzoate membrane transport protein
  K14430 PHO87_91; phosphate transporter
  K09477 citT; citrate:succinate antiporter
  K11106 ttdT; L-tartrate/succinate antiporter
  K03281 clcA, clcB, CLC-E, CLC-F; chloride channel protein, CIC family
  K25162 GUP1_2; membrane-bound O-acyltransferase GUP1_2
  K07240 chrA; chromate transporter
  K07241 hoxN, nixA; nickel/cobalt transporter (NiCoT) family protein
  K17470 SULTR1; sulfate transporter 1, high-affinity
  K17469 SULTR2; sulfate transporter 2, low-affinity
  K17471 SULTR3; sulfate transporter 3
  K18059 SULTR4; sulfate transporter 4
  K03321 TC.SULP; sulfate permease, SulP family
  K12346 SMF; metal iron transporter
  K03322 mntH; manganese transport protein
  K11688 dctP, yiaO; TRAP-type transport system periplasmic protein
  K11689 dctQ, yiaM; TRAP-type transport system small permease protein
  K11690 dctM, yiaN; TRAP-type transport system large permease protein
  K21393 dctQM, siaT; TRAP-type transport system permease protein
  K21395 gtrC; TRAP-type transport system periplasmic protein
  K03324 yjbB; phosphate:Na+ symporter
  K01551 arsA, ASNA1, GET3; arsenite/tail-anchored protein-transporting ATPase [EC:7.3.2.7 7.3.-.-]
  K03893 arsB; arsenical pump membrane protein
  K03325 ACR3, arsB; arsenite transporter
  K03326 TC.DCUC, dcuC, dcuD; C4-dicarboxylate transporter, DcuC family
  K05559 phaA; multicomponent K+:H+ antiporter subunit A
  K05560 phaC; multicomponent K+:H+ antiporter subunit C
  K05561 phaD; multicomponent K+:H+ antiporter subunit D
  K05562 phaE; multicomponent K+:H+ antiporter subunit E
  K05563 phaF; multicomponent K+:H+ antiporter subunit F
  K05564 phaG; multicomponent K+:H+ antiporter subunit G
  K05565 mnhA, mrpA; multicomponent Na+:H+ antiporter subunit A
  K05566 mnhB, mrpB; multicomponent Na+:H+ antiporter subunit B
  K05567 mnhC, mrpC; multicomponent Na+:H+ antiporter subunit C
  K05568 mnhD, mrpD; multicomponent Na+:H+ antiporter subunit D
  K05569 mnhE, mrpE; multicomponent Na+:H+ antiporter subunit E
  K05570 mnhF, mrpF; multicomponent Na+:H+ antiporter subunit F
  K05571 mnhG, mrpG; multicomponent Na+:H+ antiporter subunit G
  K18799 wzxB, rfbX; O-antigen flippase
  K16553 exoT; succinoglycan exporter
  K16693 wzxE; enterobacterial common antigen flippase
  K16694 tuaB; teichuronic acid exporter
  K16695 wzxC; lipopolysaccharide exporter
  K16696 amsL; exopolysaccharide (amylovoran) exporter
  K16712 epsE; EPS I polysaccharide export inner membrane protein EpsE
  K16713 epsF; EPS I polysaccharide export inner membrane protein EpsF
  K06409 spoVB; stage V sporulation protein B
  K19418 epsK; membrane protein EpsK
  K06316 RFT1; oligosaccharide translocation protein RFT1
  K03980 murJ, mviN; putative peptidoglycan lipid II flippase
  K29120 agl29; N-linked tetrasaccharide flippase
  K28862 OPT; oligopeptide transporter
  K28863 YSL-NA; metal-nicotianamine transporter
  K28864 YSL-PS; metal-phytosiderophore transporter
  K28868 K28868; oligopeptide transporter family protein
  K13947 PIN; auxin efflux carrier family protein
  K24139 PILS, ECM3; auxin efflux carrier family protein
  K28455 GPR155, LYCHOS; lysosomal cholesterol signaling protein
  K13936 mdcF; malonate transporter and related proteins
  K24180 mleP; malate permease and related proteins
  K03549 kup; KUP system potassium uptake protein
  K06895 lysE, argO; L-lysine exporter family protein LysE/ArgO
  K05834 rhtB; homoserine/homoserine lactone efflux protein
  K05835 rhtC; threonine efflux protein
  K03329 yahN; amino acid exporter
  K11249 eamB; cysteine/O-acetylserine efflux protein
  K11250 leuE; leucine efflux protein
  K16327 K16327; putative LysE/RhtB family amino acid efflux pump
  K06600 chpE; chemosensory pili system protein ChpE
  K26605 azlC, brnF; branched chain amino acid efflux pump
  K26606 azlD, brnE; branched chain amino acid efflux pump
  K07793 tctA; putative tricarboxylic transport membrane protein
  K07794 tctB; putative tricarboxylic transport membrane protein
  K07795 tctC; putative tricarboxylic transport membrane protein
  K03468 aaeB; p-hydroxybenzoic acid efflux pump subunit AaeB
  K25841 ALMT; aluminum-activated malate transporter family protein
  K15547 mdtO; multidrug resistance protein MdtO
  K03548 perM; putative permease
  K20469 K20469; putative heme transporter
  K28779 TMEM245; transmembrane protein 245
  K23675 fmnP, ribU; riboflavin transporter
  K16789 thiT; thiamine transporter
  K16788 niaX; niacin transporter
  K09125 yhhQ; queuosine precursor transporter
  K22736 VIT; vacuolar iron transporter family protein
  K22737 mbfA; erythrin-vacuolar iron transport family protein
  K23088 STRA6; vitamin A receptor/transporter (stra6) family protein
  K24195 XPR1, PHO1; xenotropic and polytropic retrovirus receptor 1
  K05595 marC; multiple antibiotic resistance protein
  K07034 GPR1, satP, ATO, ADY2, ACPA; acetate uptake transporter family protein
  K03588 ftsW, spoVE, rodA; peptidoglycan glycosyltransferase [EC:2.4.99.28]
  K28156 alaE; L-alanine exporter
  K23541 TMEM165, GDT1; Ca2+/H+ antiporter, TMEM165/GDT1 family
  K23242 mntP; manganese efflux pump family protein
  K07243 FTR, FTH1, efeU; high-affinity iron transporter
  K19791 FET3_5; iron transport multicopper oxidase
  K07224 efeO; iron uptake system component EfeO
  K16301 efeB; deferrochelatase/peroxidase EfeB [EC:1.11.1.-]
  K07230 p19, ftrA; periplasmic iron binding protein
  K19522 XK; membrane transport protein XK
  K08970 rcnA; nickel/cobalt transporter (NicO) family protein
  K06200 cstA; carbon starvation protein
  K23676 btsT; pyruvate/proton symporter
  K28945 RRT8, LDS; outer spore wall protein
  K15383 K15383; MtN3 and saliva related transmembrane protein
  K28370 lysO; lysine exporter
  K28766 TMEM14; transmembrane protein 14
  K28767 FAX; protein fatty acid export, chloroplastic
  K03832 tonB; periplasmic protein TonB
  K03640 pal; peptidoglycan-associated lipoprotein
  K03646 tolA; colicin import membrane protein
  K03641 tolB; TolB protein
  K20464 OSBPL5, ORP5; oxysterol-binding protein-related protein 5
  K22285 OSBPL8, ORP8; oxysterol-binding protein-related protein 8
Primary active transporters [TC:3]
  K17773 TOM5; mitochondrial import receptor subunit TOM5
  K28405 TOM5; mitochondrial import receptor subunit TOM5, plant
  K17772 TOM6; mitochondrial import receptor subunit TOM6
  K28406 TOM6; mitochondrial import receptor subunit TOM6, plant
  K17771 TOM7; mitochondrial import receptor subunit TOM7
  K17770 TOM20; mitochondrial import receptor subunit TOM20
  K28407 TOM20; mitochondrial import receptor subunit TOM20, plant
  K17769 TOM22; mitochondrial import receptor subunit TOM22
  K11518 TOM40; mitochondrial import receptor subunit TOM40
  K17768 TOM70; mitochondrial import receptor subunit TOM70
  K17780 TIM8; mitochondrial import inner membrane translocase subunit TIM8
  K17777 TIM9; mitochondrial import inner membrane translocase subunit TIM9
  K17778 TIM10; mitochondrial import inner membrane translocase subunit TIM10
  K17779 TIM10B; mitochondrial import inner membrane translocase subunit TIM10B
  K17781 TIM13; mitochondrial import inner membrane translocase subunit TIM13
  K17795 TIM17; mitochondrial import inner membrane translocase subunit TIM17
  K17791 TIM18; mitochondrial import inner membrane translocase subunit TIM18
  K17796 TIM21; mitochondrial import inner membrane translocase subunit TIM21
  K17790 TIM22; mitochondrial import inner membrane translocase subunit TIM22
  K17794 TIM23; mitochondrial import inner membrane translocase subunit TIM23
  K17804 TIM44; mitochondrial import inner membrane translocase subunit TIM44
  K17496 TIM50; mitochondrial import inner membrane translocase subunit TIM50
  K17792 TIM54; mitochondrial import inner membrane translocase subunit TIM54
  K17782 MIA40, CHCHD4; mitochondrial intermembrane space import and assembly protein 40
  K23025 AVP; H+-translocating diphosphatase [EC:7.1.3.1]
  K15987 hppA; K(+)-stimulated pyrophosphate-energized sodium pump [EC:7.2.3.1]
  K22384 GET1, WRB; tail-anchored protein insertion receptor
  K22385 CAMLG; calcium signal-modulating cyclophilin ligand
  K22386 GET2; GET complex subunit GET2
  K20509 madB, oadB, gcdB, mmdB; carboxybiotin decarboxylase [EC:7.2.4.1]
  K01571 oadA; oxaloacetate decarboxylase (Na+ extruding) subunit alpha [EC:7.2.4.2]
  K01573 oadG; oxaloacetate decarboxylase (Na+ extruding) subunit gamma
  K01604 mmdA; methylmalonyl-CoA decarboxylase subunit alpha [EC:7.2.4.3]
  K23351 gcdC, mmdC; glutaconyl-CoA/methylmalonyl-CoA decarboxylase subunit gamma
  K23352 gcdD, mmdD; glutaconyl-CoA/methylmalonyl-CoA decarboxylase subunit delta
  K23360 mmdE; methylmalonyl-CoA decarboxylase subunit epsilon
  K01615 gcdA; glutaconyl-CoA decarboxylase subunit alpha [EC:7.2.4.5]
  K13929 mdcA; malonate decarboxylase alpha subunit [EC:2.3.1.187]
  K20510 madC; malonyl-S-ACP:biotin-protein carboxyltransferase subunit MadC [EC:2.1.3.10]
  K20511 madD; malonyl-S-ACP:biotin-protein carboxyltransferase subunit MadD [EC:2.1.3.10]
  K13931 mdcC; malonate decarboxylase delta subunit
  K27691 VTC2_3; vacuolar transporter chaperone complex subunit 2/3
  K27692 VTC4; vacuolar transporter chaperone complex subunit 4 [EC:2.7.4.1]
Transmembrane electron carriers [TC:5]
  K06196 ccdA; cytochrome c-type biogenesis protein
  K08344 scsB; suppressor for copper-sensitivity B
  K00370 narG, narZ, nxrA; nitrate reductase / nitrite oxidoreductase, alpha subunit [EC:1.7.5.1 1.7.99.-]
  K00371 narH, narY, nxrB; nitrate reductase / nitrite oxidoreductase, beta subunit [EC:1.7.5.1 1.7.99.-]
  K00374 narI, narV; nitrate reductase gamma subunit [EC:1.7.5.1 1.7.99.-]
  K08348 fdnG; formate dehydrogenase-N, alpha subunit [EC:1.17.5.3]
  K08349 fdnH; formate dehydrogenase-N, beta subunit
  K08350 fdnI; formate dehydrogenase-N, gamma subunit
  K07312 ynfH; Tat-targeted selenate reductase subunit YnfH
  K07311 ynfG; Tat-targeted selenate reductase subunit YnfG
  K07309 ynfE; Tat-targeted selenate reductase subunit YnfE [EC:1.97.1.9]
  K07310 ynfF; Tat-targeted selenate reductase subunit YnfF [EC:1.97.1.9]
  K07306 dmsA; anaerobic dimethyl sulfoxide reductase subunit A [EC:1.8.5.3]
  K07307 dmsB; anaerobic dimethyl sulfoxide reductase subunit B
  K07308 dmsC; anaerobic dimethyl sulfoxide reductase subunit C
  K00184 dmsB; dimethyl sulfoxide reductase iron-sulfur subunit
  K00185 dmsC; dimethyl sulfoxide reductase membrane subunit
  K07811 torA; trimethylamine-N-oxide reductase (cytochrome c) [EC:1.7.2.3]
  K03532 torC; trimethylamine-N-oxide reductase (cytochrome c), cytochrome c-type subunit TorC
  K03533 torD; TorA specific chaperone
  K07821 torY; trimethylamine-N-oxide reductase (cytochrome c), cytochrome c-type subunit TorY
  K07812 torZ; trimethylamine-N-oxide reductase (cytochrome c) [EC:1.7.2.3]
  K08351 bisC; biotin/methionine sulfoxide reductase [EC:1.-.-.-]
  K08352 phsA, psrA; thiosulfate reductase / polysulfide reductase chain A [EC:1.8.5.5]
  K08353 phsB; thiosulfate reductase electron transport protein
  K08354 phsC; thiosulfate reductase cytochrome b subunit
  K16293 psrB; polysulfide reductase chain B
  K16294 psrC; polysulfide reductase chain C
  K08355 aoxA; arsenite oxidase small subunit [EC:1.20.2.1 1.20.9.1]
  K08356 aoxB; arsenite oxidase large subunit [EC:1.20.2.1 1.20.9.1]
  K17050 serA, clrA; selenate/chlorate reductase subunit alpha [EC:1.97.1.9 1.97.1.1]
  K17051 serB, clrB; selenate/chlorate reductase subunit beta [EC:1.97.1.9 1.97.1.1]
  K17052 serC, clrC; selenate/chlorate reductase subunit gamma [EC:1.97.1.9 1.97.1.1]
  K10700 ebdA; ethylbenzene hydroxylase subunit alpha [EC:1.17.99.2]
  K17048 ebdB; ethylbenzene hydroxylase subunit beta
  K17049 ebdC; ethylbenzene hydroxylase subunit gamma
  K08357 ttrA; tetrathionate reductase subunit A
  K08358 ttrB; tetrathionate reductase subunit B
  K08359 ttrC; tetrathionate reductase subunit C
  K23301 qrcC; menaquinone reductase, iron-sulfur cluster-binding subunit [EC:1.97.-.-]
  K23302 qrcB; menaquinone reductase, molybdopterin-binding-like subunit
  K23303 qrcD; menaquinone reductase, integral membrane subunit
  K24713 s25dA; steroid C-25 hydroxylase alpha subunit [EC:1.17.99.10]
  K24714 s25dB; steroid C-25 hydroxylase beta subunit [EC:1.17.99.10]
  K24715 s25dC; steroid C-25 hydroxylase gamma subunit
  K08360 CYB561; transmembrane ascorbate-dependent reductase [EC:7.2.1.3]
  K08370 CYBRD1, Dcytb; plasma membrane ascorbate-dependent reductase [EC:7.2.1.3]
  K16295 CYB561A3, CYBASC3; lysosomal membrane ascorbate-dependent ferrireductase [EC:7.2.1.3]
  K08371 CYB561D2; transmembrane reductase [EC:7.2.1.3]
  K28379 omcA; iron---cytochrome-c reductase [EC:1.16.2.1]
  K28382 mtrC, omcB; iron---cytochrome-c reductase [EC:1.16.2.1]
  K28380 mtrA_D, mtoA; multiheme cytochrome MtrA/D
  K28381 mtrB_E, mtoB; extracellular iron oxide respiratory system outer membrane component MtrB/E
  K28383 mtrF; extracellular respiratory system surface decaheme cytochrome c component MtrF
  K28459 pioA; cytochrome c-type protein PioA
  K28460 pioB; decaheme-associated outer membrane protein
  K28461 pioC; high potential iron sulfer protein
Accessory factors involved in transport [TC:8]
  K03543 emrA; membrane fusion protein, multidrug efflux system
  K15549 mdtN; membrane fusion protein, multidrug efflux system
  K12537 hasE, prtE, rsaE, prsE, eexE; membrane fusion protein, type I secretion system
  K15727 czcB, cusB, cnrB; membrane fusion protein, heavy metal efflux system
  K07798 cusB, silB; membrane fusion protein, copper/silver efflux system
  K11327 nrsB; membrane fusion protein, cation efflux system
  K11003 hlyD, cyaD; membrane fusion protein, hemolysin D
  K12532 rtxD, fitB; membrane fusion protein, RTX toxin transport system
  K12542 lapC; membrane fusion protein, adhesin transport system
  K13408 cvaA, mchE, raxA; membrane fusion protein
  K18898 mdtE; membrane fusion protein, multidrug efflux system
  K18901 bpeE; membrane fusion protein, multidrug efflux system
  K18295 mexC; membrane fusion protein, multidrug efflux system
  K18298 mexE; membrane fusion protein, multidrug efflux system
  K18306 mexH; membrane fusion protein, multidrug efflux system
  K18302 mexJ; membrane fusion protein, multidrug efflux system
  K21135 mexM; membrane fusion protein, multidrug efflux system
  K18094 mexX, amrA; membrane fusion protein, multidrug efflux system
  K19595 gesA, mexP; membrane fusion protein, gold/copper resistance efflux system
  K03585 acrA, mexA, adeI, smeD, mtrC, cmeA; membrane fusion protein, multidrug efflux system
  K18141 acrE; membrane fusion protein, multidrug efflux system
  K25859 acrZ; accessory protein, multidrug efflux pump
  K21136 triA; membrane fusion protein, multidrug efflux system
  K21137 triB; membrane fusion protein, multidrug efflux system
  K18990 vexE; membrane fusion protein, multidrug efflux system
  K18145 adeA; membrane fusion protein, multidrug efflux system
  K18321 smeA; membrane fusion protein, multidrug efflux system
  K19586 oqxA; membrane fusion protein, multidrug efflux system
  K07799 mdtA; membrane fusion protein, multidrug efflux system
  K13888 macA; membrane fusion protein, macrolide-specific efflux system
  K20345 blpB; membrane fusion protein, peptide pheromone/bacteriocin exporter
  K24950 yknX, yvrP; membrane fusion protein, antimicrobial resistance system
  K15548 aaeA; p-hydroxybenzoic acid efflux pump subunit AaeA
  K16554 exoP, vpsO; polysaccharide biosynthesis transport protein [EC:2.7.10.3]
  K00903 epsB, capB; protein-tyrosine kinase [EC:2.7.10.3]
  K19420 epsA, capA; protein tyrosine kinase modulator
  K25590 epsF; protein tyrosine kinase modulator
  K16692 etk-wzc; tyrosine-protein kinase Etk/Wzc [EC:2.7.10.3]
  K25588 K25588; tyrosine-protein kinase [EC:2.7.10.3]
  K28847 CLDND1; claudin domain-containing protein 1
  K10136 PERP; TP53 apoptosis effector
  K28850 GSG1; germ cell-specific gene 1 protein
  K28851 GSG1L; germ cell-specific gene 1-like protein
  K26563 NRT3, NAR2; high-affinity nitrate transporter
  K17286 STOM; stomatin
  K26391 STOML1, SLP1; stomatin-like protein 1
  K26392 STOML2, SLP2; stomatin-like protein 2
  K26393 STOML3, SLP3; stomatin-like protein 3
  K18268 NPHS2; podocin
  K28348 EMB, GP70; embigin
  K13365 SLC9A3R1, NHERF1; sodium/hydrogen exchange regulatory cofactor NHE-RF1
  K13358 SLC9A3R2, NHERF2; sodium/hydrogen exchange regulatory cofactor NHE-RF2
  K28876 MACO1; macoilin
  K17347 UPK1, UPI; uroplakin-1
  K08284 MID1; calcium channel MID1
  K28877 LRRC15; leucine-rich repeat-containing protein 15
  K29046 LRRC10, HRLRRP; leucine-rich repeat-containing protein 10
  K28622 LRRTM4; leucine-rich repeat transmembrane neuronal protein 4
  K29047 TPBG, WAIF1; trophoblast glycoprotein
  K29050 PAN1; P-granule-associated novel protein 1
  K21572 susD; starch-binding outer membrane protein, SusD/RagB family
  K14756 KL; klotho [EC:3.2.1.31]
  K22404 KLB; beta-klotho
  K19831 IFITM1, CD225; interferon induced transmembrane protein 1
  K06566 IFITM; interferon induced transmembrane protein
  K23897 PRRT2; proline-rich transmembrane protein 2
  K23896 PRRT1; proline-rich transmembrane protein 1
  K23903 SYNDIG1; synapse differentiation-inducing gene protein 1
  K23906 SYNDIG1L; synapse differentiation-inducing gene protein 1-like
  K20368 CNIH, ERV14; protein cornichon
  K20719 SIGMAR1; sigma non-opioid intracellular receptor
  K28967 PIRT; phosphoinositide-interacting protein
  K26236 STIMATE, TMEM110; store-operated calcium entry regulator
  K26240 C2CD2L, C2CD2, TMEM24; phospholipid transfer protein
  K28893 SHISA1_2_3; protein shisa-1/2/3
  K28894 SHISA4; protein shisa-4
  K10135 SHISA5, SCOTIN; protein shisa-5
  K28895 SHISA6_7_8_9; protein shisa-6/7/8/9
  K28969 UPK2, UPII; uroplakin-2
  K19520 UPK3A, UPIIIA; uroplakin-3a
  K28970 UPK3B, UPIIIB; uroplakin-3b
  K26410 SARAF; store-operated calcium entry-associated regulatory factor
  K23907 TMIE; transmembrane inner ear expressed protein
  K22735 NKAIN; sodium/potassium-transporting ATPase subunit beta-1-interacting protein
  K22291 STARD3; StAR-related lipid transfer protein 3
  K28800 STARD3NL, MENTHO; STARD3 N-terminal like protein
  K28429 STARD4_5_6; StAR-related lipid transfer protein 4/5/6
  K24141 STARD7; StAR-related lipid transfer protein 7, mitochondrial
  K24142 STARD10; StAR-related lipid transfer protein 10
  K28393 NRSN; neurensin
  K26238 TMEM9; proton-transporting V-type ATPase complex assembly regulator
  K28803 CLPTM1; putative lipid scramblase CLPTM1
  K28804 CLPTM1L; lipid scramblase CLPTM1L
  K28809 INAF, INAFM; TRP channel auxiliary subunit, InaF family
  K12337 MRVI1, IRAG1; inositol 1,4,5-triphosphate receptor-associated 1
  K28811 IRAG2, LRMP; inositol 1,4,5-triphosphate receptor associated 2
  K27385 SUR7; SUR7 family protein
  K27386 EIS1; eisosome protein 1
  K27387 SEG; eisosome protein SEG
  K27388 PIL1, LSP1; sphingolipid long chain base-responsive protein PIL1/LSP1
  K27044 pacL1; chaperone-like protein
  K29056 CXORF38; Zip8 regulator 1 family protein
  K29057 C9ORF85; Zip8 regulator 2 family protein
  K29058 FAME, CCDC198; factor associated with metabolism and energy
  K28369 dolP; outer membrane lipoprotein DolP
  K28860 SCAF1; splicing factor, arginine/serine-rich 19
  K20670 DRS; drosomycin
  K29176 imm; colicin-I/pyocin-S5 immunity protein
  K29182 imm2; pyocin-S2 immunity protein
  K28848 TMEM47, TM4SF10; transmembrane protein 47
  K17966 TMEM70; transmembrane protein 70, mitochondrial
  K28875 TMEM72; transmembrane protein 72
  K23904 TMEM91; transmembrane protein 91
  K28968 TMEM100; transmembrane protein 100
  K28843 TMEM114; transmembrane protein 114
  K28421 TMEM139; transmembrane protein 139
  K28858 TMEM160; transmembrane protein 160
  K28422 TMEM168; transmembrane protein 168
  K28859 TMEM174; transmembrane protein 174
  K28846 TMEM178; transmembrane protein 178
  K28458 TMEM203; transmembrane protein 203
  K28808 TMEM204, CLP24; transmembrane protein 204
  K28437 TMEM214; transmembrane protein 214
  K28844 TMEM235; transmembrane protein 235
  K28857 TMEM242; transmembrane protein 242
  K28438 TMEM263; transmembrane protein 263
Others
  K03811 pnuC; nicotinamide mononucleotide transporter
  K20468 K20468; putative heme transporter
  K04758 feoA; ferrous iron transport protein A
  K04759 feoB; ferrous iron transport protein B
  K07490 feoC; ferrous iron transport protein C
  K10123 feoC; putative ferrous iron transport protein C
  K19792 FET4; low-affinity ferrous iron transport protein
  K28973 GPR180; integral membrane protein GPR180
  K17938 sbmA, bacA; peptide/bleomycin uptake transporter
  K05770 TSPO, BZRP; translocator protein
  K28974 TSPO2; translocator protein 2
  K29019 RTA1, PUG1; lipid-translocating exporter (lte) family protein
  K29018 RSB1; sphingoid long-chain base transporter RSB1
  K27383 NCE101, NCE1; non-classical export protein 1
  K27384 NCE102, NCE2; non-classical export protein 2
  K28563 APQ12; nuclear membrane organization protein
  K28564 BRL1, BRR6; Brl1/Brr6 family nucleus export protein
  K27888 PLSCR; phospholipid scramblase
  K25121 isdH, harA; iron-regulated surface determinant protein H
  K25503 cedB; DNA import protein CedB
  K25504 cedA; DNA import protein CedA
  K25505 cedA1; DNA import protein CedA1
  K25506 cedA2; DNA import protein CedA2
  K28058 MCTP, FTIP; multiple C2 and transmembrane domain-containing protein
  K27163 SND1; SRP-independent targeting protein 1
  K27164 SND2, TMEM208; SRP-independent targeting protein 2
  K27165 SND3, PHO88; SRP-independent targeting protein 3
  K03808 pqiA, letA; intermembrane transport protein PqiA/LetA
  K06192 pqiB, letB; intermembrane transport protein PqiB/LetB
  K09857 pqiC; intermembrane transport lipoprotein PqiC
  K28396 PCNX; pecanex-like protein
  K06144 uspB; universal stress protein B
  K16347 ecnA; entericidin A
  K16348 ecnB; entericidin B
  K02198 ccmF; cytochrome c-type biogenesis protein CcmF
  K26544 SEC14, SEC14L; phosphatidylinositol/phosphatidylcholine transfer protein
  K07507 mgtC; putative Mg2+ transporter-C (MgtC) family protein
  K25089 musI; membrane protein
  K24951 yknW; membrane protein, antimicrobial resistance system
  K20731 TTR; transthyretin
  K07127 uraH, pucM, hiuH; 5-hydroxyisourate hydrolase [EC:3.5.2.17]
  K13484 TTHL; 5-hydroxyisourate hydrolase / 2-oxo-4-hydroxy-4-carboxy-5-ureidoimidazoline decarboxylase [EC:3.5.2.17 4.1.1.97]
  K29165 GPM6A; neuronal membrane glycoprotein M6-a
  K29166 GPM6B; neuronal membrane glycoprotein M6-b
  K27690 VTC1; vacuolar transporter chaperone complex subunit 1
  K00389 yidH; inner membrane protein YidH
  K07245 pcoD; copper resistance protein D
  K07156 copC, pcoC; copper resistance protein C
  K28912 PRM1; plasma membrane fusion protein PRM1
  K18814 ictB; putative inorganic carbon (hco3(-)) transporter
  K28395 OSCP1, NOR1; protein OSCP1
  K29067 VSR, BP80; vacuolar-sorting receptor
  K28025 ATRAID; all-trans retinoic acid-induced differentiation factor
  K13649 FOLR; folate receptor
  K27897 RTBDN; retbindin
  K29048 NRF6, NDG4, OACYL; nose resistant to fluoxetine protein (O-acyltransferase like protein)
  K28978 FIP1; protein FIP1
  K28817 MCP1; mitochondrial adapter protein
  K19419 epsG; transmembrane protein EpsG
  K27899 LAM1_3; membrane-anchored lipid-binding protein
  K27898 GRAMD1, LAM2_4_5_6; protein Aster
  K29009 AIG1; androgen-induced gene 1 protein
  K29010 ADTRP, AIG1L; androgen-dependent TFPI-regulating protein
  K28909 RIM21, PALH, DFG16; pH-response regulator protein
  K28236 NINJ; ninjurin
  K26469 CCDC51, MITOK; mitochondrial potassium channel
  K14166 ycnJ; copper transport protein
  K29013 TMEM26; transmembrane protein 26
  K27310 TMEM41; transmembrane protein 41
  K28026 TMEM87; transmembrane protein 87
  K28419 TMEM117; transmembrane protein 117
  K28420 TMEM119, OBIF; transmembrane protein 119
  K29011 TMEM134; transmembrane protein 134
  K28972 TMEM145; transmembrane protein 145
  K29008 TMEM179; transmembrane protein 179
  K29012 TMEM187; transmembrane protein 187
  K28977 TMEM192; transmembrane protein 192
  K28436 TMEM205; transmembrane protein 205
  K29007 TMEM255, FAM70; transmembrane protein 255

## Other entries
BC classifications based on Igarashi et al. (2004) and Tomii & Kanehisa (1998)
